RHEA:55768: all-trans-retinoate + UDP-alpha-D-glucuronate = all-trans-retinoyl-1-O-(beta-D-glucuronate) + UDP

Left side:
- all-trans-retinoate: CHEBI:35291; formula C20H27O2, charge -1; SMILES CC1=C(/C=C/C(C)=C/C=C/C(C)=C/C(=O)[O-])C(C)(C)CCC1
- UDP-alpha-D-glucuronate [UDP-α-D-glucuronate(3−)]: CHEBI:58052; formula C15H19N2O18P2, charge -3; SMILES O=C([O-])[C@H]1O[C@H](OP(=O)([O-])OP(=O)([O-])OC[C@H]2O[C@@H](n3ccc(=O)[nH]c3=O)[C@H](O)[C@@H]2O)[C@H](O)[C@@H](O)[C@@H]1O
Right side:
- all-trans-retinoyl-1-O-(beta-D-glucuronate) [1-O-(all-trans-retinoyl)-β-D-glucuronate]: CHEBI:139181; formula C26H35O8, charge -1; SMILES CC1=C(/C=C/C(C)=C/C=C/C(C)=C/C(=O)O[C@@H]2O[C@H](C(=O)[O-])[C@@H](O)[C@H](O)[C@H]2O)C(C)(C)CCC1
- UDP [UDP(3−)]: CHEBI:58223; formula C9H11N2O12P2, charge -3; SMILES O=c1ccn([C@@H]2O[C@H](COP(=O)([O-])OP(=O)([O-])[O-])[C@@H](O)[C@H]2O)c(=O)[nH]1
Reaction SMILES (left to right): CC1=C(/C=C/C(C)=C/C=C/C(C)=C/C(=O)[O-])C(C)(C)CCC1.O=C1C=CN([C@@H]2O[C@H](COP(=O)([O-])OP(=O)([O-])O[C@H]3O[C@H](C(=O)[O-])[C@@H](O)[C@H](O)[C@H]3O)[C@@H](O)[C@H]2O)C(=O)N1>>CC1=C(/C=C/C(C)=C/C=C/C(C)=C/C(=O)O[C@@H]2O[C@H](C(=O)[O-])[C@@H](O)[C@H](O)[C@H]2O)C(C)(C)CCC1.O=C1C=CN([C@@H]2O[C@H](COP(=O)([O-])OP(=O)([O-])[O-])[C@@H](O)[C@H]2O)C(=O)N1
Status: approved, chemically balanced.
Gene Ontology function: GO:0015020 glucuronosyltransferase activity
Specific form of: alcohol glucuronate acceptor + UDP-alpha-D-glucuronate = a beta-D-glucuronoside + UDP + H(+) (RHEA:63692)

Enzymes curated in Swiss-Prot (2 proteins, 2 organisms):
- Homo sapiens (Human): UGT2B7, UDP-glucuronosyltransferase 2B7 (P16662; physiological direction left-to-right; experimental; PMID:10702251)
- Rattus norvegicus (Rat): Ugt2b7, UDP-glucuronosyltransferase 2B7 (Q62789; physiological direction left-to-right; by similarity)

Literature: PMID:10702251
